3-oxononanoyl-[ACP] (cpd43324) in ModelSEED biochemistry

Formed in:
- H+ + Malonyl-acyl-carrierprotein- + heptanoyl-CoA <=> CoA + CO2 + 3-oxononanoyl-[ACP] (rxn51517)
Consumed in:
- NADPH + H+ + 3-oxononanoyl-[ACP] <=> NADP + (3R)-hydroxynonanoyl-[ACP] (rxn53826)